Disease: Familial cylindromatosis
KEGG disease H00828
Category: Neoplasm

Familial cylindromatosis (FC) is a rare, autosomal dominant disorder characterized by the development of multiple benign tumors originating from the skin appendages. It is linked to CYLD gene, whose loss of function impairs epidermal differentiation.

[Genes]
  CYLD (CYLD lysine 63 deubiquitinase)

[Pathways]
  RIG-I-like receptor signaling pathway (hsa04622)
  NF-kappa B signaling pathway (hsa04064)
  Necroptosis (hsa04217)
  Osteoclast differentiation (hsa04380)
  C-type lectin receptor signaling pathway (hsa04625)

[Networks]
  Necroptosis (nt06527)

[Classification]
  Human diseases in ICD-11 classification > 02 Neoplasms > Benign neoplasms, except of lymphoid, haematopoietic, central nervous system or related tissues > Benign neoplasms except of mesenchymal origin > Benign cutaneous neoplasms > 2F22  Benign neoplasms of epidermal appendages
  Pathway-based classification of diseases > Cellular processes > nt06527  Necroptosis

[Cross-references]
  ICD-11: 2F22
  MeSH: C536611
  OMIM: 132700

[References]
  Biggs PJ et al. Familial cylindromatosis (turban tumour syndrome) gene localised to chromosome 16q12-q13: evidence for its role as a tumour suppressor gene. Nat Genet 11:441-3 (1995) PMID:7493027
  van den Ouweland AM et al. Identification of a large rearrangement in CYLD as a cause of familial cylindromatosis. Fam Cancer 10:127-32 (2011) PMID:20972631 [CYLD]
